EC 3.4.22.56: caspase-3 (BRENDA) (part 7 of 13)
Reaction: strict requirement for an Asp residue at positions P1 and P4. It has a preferred cleavage sequence of Asp-Xaa-Xaa-Asp-/- with a hydrophobic amino-acid residue at P2 and a hydrophilic amino-acid residue at P3, although Val or Ala are also accepted at this position

Inhibitors (-) (continued):
- acetyl-Asp-Glu-Val-Asp(psi)(CH2NH)-Ala-NH2 (no ihibition without irradiation, complete inhibition when the sample is irradiated); Mammalia [Van Kersavond 2019]
- Acetyl-Asp-Glu-Val-Asp-aldehyde; Homo sapiens [Fang 2006, Goode 2005]
- acetyl-Asp-Met-Gln-Asp-aldehyde; Homo sapiens [Hirata 1998, Fang 2006]
- acetyl-DEVD-aldehyde; Homo sapiens, Gallus gallus [Garcia-Calvo 1998, Rheaume 1997, Johnson 2000, Mittl 1997, Margolin 1997, Pirhonen 2001]
- acetyl-DEVD-aldehyde (50% inhibition at 21 nM); Homo sapiens [Chen 2006]
- acetyl-DEVD-CHO; Homo sapiens [Aulabaugh 2007]
- acetyl-DEVD-fluoromethylketone; Danio rerio [Valencia 2007]
- acetyl-IETD-aldehyde; Homo sapiens [Garcia-Calvo 1998]
- acetyl-Val-Asp-Val-Ala-Asp-aldehyde; Homo sapiens [Fang 2006]
- acetyl-WEHD-aldehyde; Homo sapiens [Garcia-Calvo 1998]
- acetyl-YVAD-aldehyde; Homo sapiens [Mittl 1997, Pirhonen 2001]
- alpha-fetoprotein (interacts with caspase-3 through precise amino acids, namely loop-4 residues Glu-248, Asp-253 and His-257. alpha-Fetoprotein plays a critical role in the inhibition of the apoptotic signal transduction that mediated by caspase-3); Homo sapiens [Lin 2017]
- Asp-Glu-Val-Asp-aldehyde; Homo sapiens [Fernandes-Alnemri 1996]
- Asp-Glu-Val-Asp-aldehyde (IC50 for membrane enzyme: 1 nM); Homo sapiens [Krebs 2000]
- Asp-Glu-Val-Asp-chloromethylketone; Homo sapiens [Ganesan 2006a]
- Asp-Glu-Val-Asp-fluoromethylketone; Rattus norvegicus, Homo sapiens [Gottlob 1998, Bae 2001]
- Asp-Phe-Leu-Asp-aldehyde (IC50 for membrane enzyme: 4.7 nM); Homo sapiens [Krebs 2000]
- baculovirus p35 (IC50 for membrane enzyme: 0.074 nM); Homo sapiens [Krebs 2000]
- Bcl-2 (an antiapoptotic protein that is localized to the intracellular membrane, nuclear membrane and endoplasmic reticulum, and blocks caspase activation by inhibiting the mitochondrial release of cytochrome c); Homo sapiens [Jeong 2009]
- Bcl2-Like12 (is a nuclear and cytoplasmic oncoprotein that inhibits caspase-3 and apoptosis, mechanism, overview); Homo sapiens [Stegh 2008]
- benzyloxycarbonyl-Asp-Glu-Val-aza-aspartyl-(S,S) Glu-Pro-CO-N(CH2Ph)2; Homo sapiens [Ganesan 2006b]
- benzyloxycarbonyl-Asp-Glu-Val-aza-aspartyl-(S,S) Glu-Pro-CO-NHCH2Ph; Homo sapiens [Ganesan 2006b]
- benzyloxycarbonyl-Asp-Glu-Val-aza-aspartyl-(S,S) Glu-Pro-COO-CH2Ph; Homo sapiens [Ganesan 2006b]
- benzyloxycarbonyl-DEVD-fluoromethylketone; Homo sapiens [Essmann 2000]
- benzyloxycarbonyl-Glu-Val-aza-aspartyl-(S,S) Glu-Pro-CO-NH-CH2CH2Ph; Homo sapiens [Ganesan 2006b]
- benzyloxycarbonyl-Leu-Glu-Val-aza-aspartyl-(S,S) Glu-Pro-CO-Ala-NH-CH2Ph; Homo sapiens [Ganesan 2006b]
- benzyloxycarbonyl-Pro-Nle-Asp-aldehyde; Homo sapiens [Kisselev 2003]
- benzyloxycarbonyl-VAD-fluoromethylketone; Rattus norvegicus [Botia 2010]
- benzyloxycarbonyl-Val-Ala-Asp(OMe)-fluoromethylketone (a specific caspase 3 inhibitor); Homo sapiens [Cao 2009]
- benzyloxycarbonyl-Val-Ala-Asp-fluoromethylketone; Homo sapiens [Schweigreiter 2007]
- benzyloxycarbonyl-Val-Ala-Asp-fluoromethylketone (t1/2 at 0.001 mM is 43 s); Homo sapiens [Garcia-Calvo 1998]
- benzyloxycarbonyl-Val-Ala-DL-Asp-fluoromethylketone (a general caspase inhibitor); Homo sapiens [Cao 2009]
- benzyloxycarbonyl-WEHD-fluoromethylketone; Homo sapiens [Essmann 2000]
- BF4NO (0.1 mM, complete inhibition); Homo sapiens [Mohr 1997]
- Boc-D(OMe)-fluoromethyl ketone (a pan-caspase irreversible inhibitor); Homo sapiens [Fang 2009]
- bradykinin (prevents caspase-3 activation in neurons); Rattus norvegicus [Danielisova 2009]
- calbindin D28k prevents osteoblast apoptosis by interaction and direct inhibition of caspase-3; Homo sapiens [Bellido 2000]
- carbobenzyloxy-DEVD-fluoromethyl ketone (a caspase-3 inhibitor); Homo sapiens [Valanne 2008, Arisan 2009]
- carbobenzyloxy-VAD; Homo sapiens [van Raam 2008]
- carbobenzyloxy-VAD-fluoromethyl ketone (a pan-caspase inhibitor); Homo sapiens [Arisan 2009]
- Cd2+; Homo sapiens [Perry 1997]
- cIAP; Homo sapiens [Deveraux 1998]
- cIAP2; Homo sapiens [Roy 1997, Deveraux 1998]
- cowpox serpin CrmA; Homo sapiens [Zhivotovsky 1999]
- DEVD-CHO (a potent caspase-3 inhibitor); Mus musculus [Wang 2010b]
- DEVD-fluoromethyl ketone; Homo sapiens [Azab 2009]
- DEVD-fluoromethyl ketone (a caspase-3-specific inhibitor); Homo sapiens [Delloye-Bourgeois 2009]
- DEVD-fluoromethylketone; Homo sapiens [Bagchi 2010]
- ethyl 2-amino-6-bromo-4-(1-cyano-2-ethoxy-2-oxoethyl)-4H-chromene-3-carboxylate (a BH3 mimetic compound, inhibits activation of procaspase-3); Homo sapiens [Arisan 2009]
- FAM-Ahx2-CV3-AOMK; Homo sapiens [Vickers 2013]
- FAM-DEVD-AOMK; Homo sapiens [Vickers 2013]
- FAM-DEVD-FMK; Homo sapiens [Gupta 2009]
- Fe3+ (50% inhibition at 0.007 mM); Homo sapiens [Sliskovic 2006]
- FLICE-inhibitory proteins (some isoforms, including FLIPR inhibit Fas-mediated apoptosis by impeding caspase 3 activity as well as poly(ADP-ribose) polymerase cleavage); Mus musculus [Djerbi 2001]
- G-CSF (a caspase-3 inhibitor that also inhibits the steady increase in cytosolic free Ca2 during neutrophil aging, which is essential for apoptosis); Homo sapiens [van Raam 2008]
- glutathione disulfide (glutathionylation of caspase can occur at physiologically relevant concentrations of glutathione disulfide and results in the inhibition of caspase activation and activity); Homo sapiens [Huang 2008a]
- HBx (hepatitis virus Hbx protein, potent); Rattus norvegicus [Gottlob 1998]
- hexynoyl-Asp-Glu-Val-Asp(psi)(CH2NH)-Ala-Bpa-NH2 (no ihibition without irradiation, complete inhibition when the sample is irradiated); Mammalia [Van Kersavond 2019]
- hexynoyl-Asp-Glu-Val-Asp(psi)(CH2NH)-Ala-NH2 (no ihibition without irradiation, complete inhibition when the sample is irradiated); Mammalia [Van Kersavond 2019]
- hexynoyl-Asp-Glu-Val-Asp(psi)(CH2NH)-Ala-photoLeu-NH2 (no ihibition without irradiation, complete inhibition when the sample is irradiated); Mammalia [Van Kersavond 2019]
- hexynoyl-Asp-Glu-Val-Asp(triazolo)-Ala-Bpa-Gly-NH2 (weak inhibition); Mammalia [Van Kersavond 2019]
- hexynoyl-Bpa-Asp-Glu-Val-Asp(psi)(CH2NH)-Ala-NH2 (no ihibition without irradiation, complete inhibition when the sample is irradiated); Mammalia [Van Kersavond 2019]
- hexynoyl-photoLeu-Asp-Glu-Val-Asp(psi)(CH2NH)-Ala-NH2 (no ihibition without irradiation, complete inhibition when the sample is irradiated); Mammalia [Van Kersavond 2019]
- Hg2+; Homo sapiens [Perry 1997]
- human poly(ADP-ribose) polymerase autoantibodies; Homo sapiens [Decker 2000]
- IDN6556; Homo sapiens [Samiulla 2012]
- inhibitor of apoptosis protein (IAP, the family members block effector caspase-3 further downstream, which potentially inhibits apoptosis); Homo sapiens [Dharmapatni 2009]
- iodoacetamide; Homo sapiens [Mohr 1997]
- isoquinoline-1,3,4(2H)-trione (50% inhibition at 149 nM); Homo sapiens [Chen 2006]
- lipoic acid (80% inhibition); Homo sapiens [Okun 2006]
- m-(Ac-L-Asp-L-Val-NH)-N-nitroso-N-phenylglycine; Homo sapiens [Guo 2001]
- m-(acetyl-L-Asp-L-Val-NH)-N-nitroso-N-phenylglycine; Homo sapiens [Mohr 1997]
- M826 (IC50 for enzyme from cerebellar granule neuron: 0.00005 mM. IC50 for enzyme from cortical neuron: 0.00012 mM; i.e. (R,S)-[[(2S)-2-[5-tert-butyl-3-[[(4-methyl-1,2,5-oxadiazol-3-yl)methyl]amino]-2-oxopyrazin-1(2H)-yl]butanoyl]amino]-5-[hexyl(methyl)amino]-4-oxopentanoic acid hydrochloride, selectively and potently inhibits both caspase-3 enzymatic activity and apoptosis in cultured cell in vitro); Mus musculus [Han 2002]
- M826 (IC50: 0.00003 mM; i.e. (R,S)-[[(2S)-2-[5-tert-butyl-3-[[(4-methyl-1,2,5-oxadiazol-3-yl)methyl]amino]-2-oxopyrazin-1(2H)-yl]butanoyl]amino]-5-[hexyl(methyl)amino]-4-oxopentanoic acid hydrochloride, selectively and potently inhibits both caspase-3 enzymatic activity and apoptosis in cultured cell in vitro); Homo sapiens [Han 2002]
- methyl (8-bromo-4-methyl-1,3-dioxo-1,3-dihydro-2H-pyrrolo[3,4-c]quinolin-2-yl)acetate (50% inhibition at 0.00046 mM); Homo sapiens [Kravchenko 2005]
- methyl 3-nitro-5-[[(1,3,4-trioxo-1,2,3,4-tetrahydroisoquinolin-5-yl)amino]carbonyl]benzoate (50% inhibition at 104 nM); Homo sapiens [Chen 2006]
- methyl 3-nitro-5-[[(1,3,4-trioxo-1,2,3,4-tetrahydroisoquinolin-6-yl)amino]carbonyl]benzoate (50% inhibition at 66 nM); Homo sapiens [Chen 2006]
- methyl [4-methyl-8-(morpholin-4-ylsulfonyl)-1,3-dioxo-1,3-dihydro-2H-pyrrolo[3,4-c]quinolin-2-yl]acetate (50% inhibition at 0.000016 mM); Homo sapiens [Kravchenko 2005]
- methyl [4-methyl-8-(morpholin-4-ylsulfonyl)-1,3-dioxo-1,3-dihydro-2H-pyrrolo[3,4-c]quinolin-2-yl]propionate (50% inhibition at 0.000037 mM); Homo sapiens [Kravchenko 2005]
- methyl N-[[4-methyl-1,3-dioxo-2-(1,3,5-trimethyl-1H-pyrazol-4-yl)-2,3-dihydro-1H-pyrrolo[3,4-c]quinolin-8-yl]sulfonyl]-D-phenylalaninate (50% inhibition at 0.000023 mM); Homo sapiens [Kravchenko 2005]
- methyl N-acetyl-3-(pyridin-3-yl)-D-alanyl-N-[[(3S)-1-[(2R)-1-[(3S)-1-methoxy-5-[[(5-methylthiophen-2-yl)carbonyl]oxy]-1,4-dioxopentan-3-yl]amino-1-oxo-3-phenylpropan-2-yl]amino]-5-methyl-1-oxohexan-3-yl]-L-alpha-asparaginate (low nanomolar potency against caspase-3 with more than 120fold selectivity over caspase-7); Homo sapiens [Vickers 2013]
- MX-1013; Homo sapiens [Samiulla 2012]
- myricetin (myricetin directly interacts with the active site of caspase-3 via three hydrogen bonds, via two hydroxyl groups on the B ring of myricetin interacting with Glu123 and the ether oxygen on the C ring interacting with Arg207, and myricetin directly inhibits caspase-3 activity, thereby inhibiting glutamate-induced cell death, but myricetin inhibits glutamate-induced neuronal toxicity by multiple biochemical pathways, e.g. inhibition of NMDA receptor 1 Ser-890 phosphorylation, overview. Molecular docking analysis by Monte Carlo and molecular dynamics simulations); Rattus norvegicus [Shimmyo 2008]
- N-(2-bromophenyl)-3-oxo-1,2-benzothiazole-2(3H)-carboxamide; Homo sapiens [Liu 2013]
- N-(2-fluorobenzyl)-3-oxo-1,2-benzothiazole-2(3H)-carboxamide; Homo sapiens [Liu 2013]
- N-(2-fluorophenyl)-3-oxo-1,2-benzothiazole-2(3H)-carboxamide; Homo sapiens [Liu 2013]
- N-(2-hydroxyethyl)-4-methyl-1,3-dioxo-2-(1,3,5-trimethyl-1H-pyrazol-4-yl)-2,3-dihydro-1H-pyrrolo[3,4-c]quinoline-8-sulfonamide (50% inhibition at 0.000020 mM); Homo sapiens [Kravchenko 2005]
- N-(2-methoxybenzyl)-3-oxo-1,2-benzothiazole-2(3H)-carboxamide; Homo sapiens [Liu 2013]
- N-(2-methoxyethyl)-4-methyl-1,3-dioxo-2-(1,3,5-trimethyl-1H-pyrazol-4-yl)-2,3-dihydro-1H-pyrrolo[3,4-c]quinoline-8-sulfonamide (50% inhibition at 0.000021 mM); Homo sapiens [Kravchenko 2005]
- N-(2-methoxyphenyl)-3-oxo-1,2-benzothiazole-2(3H)-carboxamide; Homo sapiens [Liu 2013]
- N-(2-methoxyphenyl)-N'-(1,3,4-trioxo-1,2,3,4-tetrahydroisoquinolin-6-yl)succinamide (50% inhibition at 113 nM, comparison with inhibitory effect on caspase-2, caspase-6, caspase-7, caspase-8, papain, proteasome, trypsin and thrombin); Homo sapiens [Chen 2006]
- N-(2-nitrophenyl)-3-oxo-1,2-benzothiazole-2(3H)-carboxamide; Homo sapiens [Liu 2013]
- N-(3-bromophenyl)-3-oxo-1,2-benzothiazole-2(3H)-carboxamide; Homo sapiens [Liu 2013]
- N-(3-ethoxyphenyl)-N'-(1,3,4-trioxo-1,2,3,4-tetrahydroisoquinolin-6-yl)succinamide (50% inhibition at 55 nM); Homo sapiens [Chen 2006]
- N-(3-fluorobenzyl)-3-oxo-1,2-benzothiazole-2(3H)-carboxamide; Homo sapiens [Liu 2013]
- N-(3-fluorophenyl)-3-oxo-1,2-benzothiazole-2(3H)-carboxamide; Homo sapiens [Liu 2013]
- N-(3-methoxybenzyl)-3-oxo-1,2-benzothiazole-2(3H)-carboxamide; Homo sapiens [Liu 2013]
- N-(3-methoxyphenyl)-3-oxo-1,2-benzothiazole-2(3H)-carboxamide; Homo sapiens [Liu 2013]
- N-(3-propyloxyphenyl)-N'-(1,3,4-trioxo-1,2,3,4-tetrahydroisoquinolin-6-yl)succinamide (50% inhibition at 71 nM); Homo sapiens [Chen 2006]
- N-(4-benzoylphenyl)-3-oxo-1,2-benzothiazole-2(3H)-carboxamide; Homo sapiens [Wu 2014]
- N-(4-bromophenyl)-3-oxo-1,2-benzothiazole-2(3H)-carboxamide; Homo sapiens [Liu 2013]
- N-(4-fluorobenzyl)-3-oxo-1,2-benzothiazole-2(3H)-carboxamide; Homo sapiens [Liu 2013]
- N-(4-fluorophenyl)-3-oxo-1,2-benzothiazole-2(3H)-carboxamide; Homo sapiens [Liu 2013]
- N-(4-iodophenyl)-3-oxo-1,2-benzothiazole-2(3H)-carboxamide; Homo sapiens [Liu 2013]
- N-(4-methoxybenzyl)-3-oxo-1,2-benzothiazole-2(3H)-carboxamide; Homo sapiens [Liu 2013]
- N-(4-methoxyphenyl)-3-oxo-1,2-benzothiazole-2(3H)-carboxamide; Homo sapiens [Liu 2013]
- N-(5-methylpyridin-2-yl)-3-oxo-1,2-benzothiazole-2(3H)-carboxamide; Homo sapiens [Wu 2014]
- N-(furan-2-ylmethyl)-3-oxo-1,2-benzothiazole-2(3H)-carboxamide; Homo sapiens [Wu 2014]
- N-[(2-fluorophenyl)methyl]-N-methyl-2,3-dioxo-1-(prop-2-yn-1-yl)-2,3-dihydro-1H-indole-5-sulfonamide; Homo sapiens [Tavari 2016]
- N-[(2-fluorophenyl)methyl]-N-methyl-2,3-dioxo-2,3-dihydro-1H-indole-5-sulfonamide; Homo sapiens [Tavari 2016]
- N-[(3-fluorophenyl)methyl]-N-methyl-2,3-dioxo-1-(prop-2-yn-1-yl)-2,3-dihydro-1H-indole-5-sulfonamide; Homo sapiens [Tavari 2016]
- N-[(3-fluorophenyl)methyl]-N-methyl-2,3-dioxo-2,3-dihydro-1H-indole-5-sulfonamide; Homo sapiens [Tavari 2016]
- N-[(4-fluorophenyl)methyl]-N-methyl-2,3-dioxo-2,3-dihydro-1H-indole-5-sulfonamide; Homo sapiens [Tavari 2016]
- N-[2-(4-methylpiperazin-1-yl)phenyl]-3-oxo-1,2-benzothiazole-2(3H)-carboxamide; Homo sapiens [Wu 2014]
- N-[2-(morpholin-4-yl)phenyl]-3-oxo-1,2-benzothiazole-2(3H)-carboxamide; Homo sapiens [Wu 2014]
- N-[3-(4-methylpiperazin-1-yl)phenyl]-3-oxo-1,2-benzothiazole-2(3H)-carboxamide; Homo sapiens [Wu 2014]
- N-[3-(morpholin-4-yl)phenyl]-3-oxo-1,2-benzothiazole-2(3H)-carboxamide; Homo sapiens [Wu 2014]
- N-[4-(1,3-dioxolan-2-yl)phenyl]-3-oxo-1,2-benzothiazole-2(3H)-carboxamide; Homo sapiens [Wu 2014]
- N-[4-(4-methylpiperazin-1-yl)phenyl]-3-oxo-1,2-benzothiazole-2(3H)-carboxamide; Homo sapiens [Wu 2014]
- N-[4-(morpholin-4-yl)benzyl]-3-oxo-1,2-benzothiazole-2(3H)-carboxamide; Homo sapiens [Wu 2014]
- N-[4-(morpholin-4-yl)phenyl]-2-(3-oxo-1,2-benzothiazol-2(3H)-yl)acetamide; Homo sapiens [Wu 2014]
- N-[4-(morpholin-4-yl)phenyl]-3-oxo-1,2-benzothiazole-2(3H)-carboxamide; Homo sapiens [Wu 2014, Li 2014]
- N-[4-(morpholin-4-ylsulfonyl)phenyl]-3-oxo-1,2-benzothiazole-2(3H)-carboxamide; Homo sapiens [Wu 2014]
- N-[4-[(4-methylpiperazin-1-yl)sulfonyl]phenyl]-3-oxo-1,2-benzothiazole-2(3H)-carboxamide; Homo sapiens [Wu 2014]
- N-[4-chloro-3-(trifluoromethyl)phenyl]-3-oxo-1,2-benzothiazole-2(3H)-carboxamide; Homo sapiens [Liu 2013]
- N-acetyl-3-(pyridin-3-yl)-L-alanyl-N-[(3S)-1-[[(2S)-1-([(2S)-1-carboxy-4-[(2,6-dimethylbenzoyl)oxy]-3-oxobutan-2-yl]amino)-5-methyl-1-oxohexan-2-yl]amino]-5-methyl-1-oxohexan-3-yl]-L-alpha-asparagine (low nanomolar potency against caspase-3 with more than 30fold selectivity over caspase-7); Homo sapiens [Vickers 2013]
- N-acetyl-Asp-Glu-Val-Asp-aldehyde (a caspase-3 inhibitor, i.e. DEVD-CHO, partially inhibits the DNA fragmentation and growth-inhibition induced by inotodiol); Mus musculus [Nomura 2008]
- N-acetyl-Asp-Glu-Val-Asp-CHO; Homo sapiens [Dia 2010]
- N-acetyl-DEVD-CHO; Homo sapiens [Kuboki 2015, Liu 2013, Li 2014]
- N-acetyl-L-alpha-aspartyl-L-alanyl-N-[(1S)-1-(carboxymethyl)-2-oxo-5-phenylpentyl]-L-valinamide (50% inhibition at 2 nM. Comparison of inhibition with caspase 1, caspase 7, caspase 6 and with induction of apoptosis. Increase in stability of otherwise rapidly degraded enzyme heterotetramer); Homo sapiens [Tawa 2006]
- N-acetyl-L-alpha-aspartyl-L-alanyl-N-[(1S)-3-(benzylsulfanyl)-1-(carboxymethyl)-2-oxopropyl]-L-valinamide (50% inhibition at 0.5 nM. Comparison of inhibition with caspase 1, caspase 7, caspase 6 and with induction of apoptosis. Increase in stability of otherwise rapidly degraded enzyme heterotetramer); Homo sapiens [Tawa 2006]
- N-acetyl-L-alpha-aspartyl-L-alpha-glutamyl-N-[(1S)-1-(carboxymethyl)-2-oxo-3-phenylpropyl]-L-valinamide (comparison with inhibition of caspase-7); Homo sapiens [Goode 2005]
- N-acetyl-L-alpha-aspartyl-L-alpha-glutamyl-N-[(1S)-1-(carboxymethyl)-2-oxo-4-phenylbutyl]-L-valinamide (comparison with inhibition of caspase-7); Homo sapiens [Goode 2005]
- N-acetyl-L-alpha-aspartyl-L-alpha-glutamyl-N-[(1S)-1-(carboxymethyl)-2-oxoheptyl]-L-valinamide (comparison with inhibition of caspase-7); Homo sapiens [Goode 2005]
- N-acetyl-L-alpha-aspartyl-L-alpha-glutamyl-N-[(1S)-1-(carboxymethyl)-2-oxooctyl]-L-valinamide (comparison with inhibition of caspase-7); Homo sapiens [Goode 2005]
- N-acetyl-L-alpha-aspartyl-L-alpha-glutamyl-N-[(1S)-1-(carboxymethyl)-4-(2,5-dimethylphenyl)-2-oxobutyl]-L-valinamide (comparison with inhibition of caspase-7); Homo sapiens [Goode 2005]
- N-acetyl-L-alpha-aspartyl-L-alpha-glutamyl-N-[(1S)-1-(carboxymethyl)-4-(3-methylphenyl)-2-oxobutyl]-L-valinamide; Homo sapiens [Goode 2005]
- N-acetyl-L-alpha-aspartyl-L-alpha-glutamyl-N-[(1S)-2-carboxy-1-formylethyl]-L-valinamide (50% inhibition at 27 nM. Comparison of inhibition with caspase 1, caspase 7, caspase 6 and with induction of apoptosis. Increase in stability of otherwise rapidly degraded enzyme heterotetramer); Homo sapiens [Tawa 2006]
- N-acetyl-L-alpha-aspartyl-L-valyl-N-[(1S)-2-carboxy-1-[[(4-methylphenyl)(nitroso)amino]methyl]ethyl]-L-alaninamide; Homo sapiens [Guo 2001]
- N-acetyl-L-aspartyl-L-valyl-N-[(1S)-2-carboxy-1-[[(4-methylphenyl)(nitroso)amino]methyl]ethyl]-L-alaninamide; Homo sapiens [Mohr 1997]
- N-allyl-N'-(1,3,4-trioxo-1,2,3,4-tetrahydroisoquinolin-6-yl)succinamide (50% inhibition at 44 nM); Homo sapiens [Chen 2006]
- N-alpha-tosyl-L-lysinyl-chloromethylketone (TLCK, a serine protease inhibitor and potent but nonspecific inhibitor of mature caspases, TLCK has no or only slight effect on caspase-3 processing, but TLCK substantially inhibits caspase-3 enzymatic DEVDase activity, but does not prevent cells from death); Homo sapiens [Frydrych 2008]
- N-benxylozycarbonyl-tLeu-Asp (a peptide adehyde, competitively inhibits human caspase-3 activity in vitro. Z-tLeu-Asp-H impairs apoptosis in human DLD-1 colon adenocarcinoma cells without affecting caspase-8, in vivo effects, overview); Homo sapiens [Colantonio 2008]
- N-benxylozycarbonyl-tLeu-Val-Asp (a peptide adehyde, competitively inhibits human caspase-3 activity in vitro); Homo sapiens [Colantonio 2008]
- N-benxylozycarbonyl-Val-tLeu-Asp (a peptide adehyde, competitively inhibits human caspase-3 activity in vitro); Homo sapiens [Colantonio 2008]
- N-benzyl-3-oxo-1,2-benzothiazole-2(3H)-carboxamide; Homo sapiens [Liu 2013, Wu 2014]
- N-benzyloxycarbonyl-VAD-fluoromethyl ketone (a general caspase inhibitor); Homo sapiens [Delloye-Bourgeois 2009]
- N-benzyloxycarbonyl-VAD-fluoromethylketone (a irreversible caspase inhibitor); Homo sapiens [Wang 2010a]
- N-benzyloxycarbonyl-Val-Ala-Asp(O-Me) fluoromethyl ketone; Homo sapiens [Tavari 2016]
- N-benzyloxycarbonyl-Val-Ala-Asp-fluoromethylketone; Homo sapiens [Yun 2014]
- N-benzyloxycarbonyl-valyl-alanyl-aspartic-acid fluoromethyl ketone; Rattus norvegicus [Teschendorf 2008]
- N-butyl-(S)-5-[1-(2-methoxymethylpyrrolidinyl)sulfonyl]isatin; Homo sapiens [Podichetty 2009]
- N-carbobenzyloxy-D(OMe)E(OMe)VD(OMe)-fluoromethyl ketone (a caspase-3 inhibitor); Homo sapiens [Butkinaree 2008]
- N-carbobenzyloxy-DEVD-fluoromethyl ketone; Homo sapiens [Huang 2008b]
- N-carbobenzyloxy-DEVD-fluoromethyl ketone (a specific caspase-3 inhibitor); Rattus norvegicus [Teschendorf 2008]
- N-carbobenzyloxy-DEVD-fluoromethyl ketone (effects on the activation of caspase-3 through cell infection with Leptospira interrogans); Homo sapiens, Mus musculus [Jin 2009]
- N-carbobenzyloxy-VAD(OMe)-fluoromethyl ketone (a Pan caspase inhibitor); Homo sapiens [Butkinaree 2008]

References:
[Zhivotovsky 1999] Zhivotovsky, B.; Samali, A.; Gahm, A.; Orrenius, S. Caspases: their intracellular localization and translocation during apoptosis (1999), Cell Death Differ., 6, 644-651.
[Garcia-Calvo 1998] Garcia-Calvo, M.; Peterson, E.P.; Leiting, B.; Ruel, R.; Nicholson, D.W.; Thornberry, N.A. Inhibition of human caspases by peptide-based and macromolecular inhibitors (1998), J. Biol. Chem., 273, 32608-32613.
[Fernandes-Alnemri 1996] Fernandes-Alnemri, T.; Armstrong, R.C.; Krebs, J.F.; Srinivasula, S.M.; Wang, L.; Bullrich, F.; Fritz, L.C.; Trapani, J.A.; Tomaselli, K.J.; Litwack, G.; Alnemri, E.S. In vitro activation of CPP32 and Mch3 by Mch4, a novel human apoptotic cysteine protease containing two FADD-like domains (1996), Proc. Natl. Acad. Sci. USA, 93, 7464-7469.
[Hirata 1998] Hirata, H.; Takahashi, A.; Kobayashi, S.; Yonehara, S.; Sawai, H.; Okazaki, T.; Yamamoto, K.; Sasada, M. Caspases are activated in a branched protease cascade and control didtinct downstream processes in fas-induced apoptosis (1998), J. Exp. Med., 187, 587-600.
[Bellido 2000] Bellido, T.; Huening, M.; Raval-Pandya, M.; Manolagas, S.C.; Christakos, S. Calbindin-D28k is expressed in osteoblastic cells and suppresses their apoptosis by inhibiting caspase-3 activity (2000), J. Biol. Chem., 275, 26328-26332.
[Decker 2000] Decker, P.; Isenberg, D.; Muller, S. Inhibition of caspase-3-mediated poly(ADP-ribose) polymerase (PARP) apoptotic cleavage by human PARP autoantibodies and effect on cells undergoing apoptosis (2000), J. Biol. Chem., 275, 9043-9046.
[Djerbi 2001] Djerbi, M.; Darreh-Shori, T.; Zhivotovsky, B.; Grandien, A. Characterization of the human FLICE-inhibitory protein locus and comparison of the anti-apoptotic activity of four different FLIP isoforms (2001), Scand. J. Immunol., 54, 180-189.
[Mohr 1997] Mohr, S.; Zech, B.; Lapetina, E.G.; Brune, B. Inhibition of caspase-3 by S-nitrosation and oxidation caused by nitric oxide (1997), Biochem. Biophys. Res. Commun., 238, 387-391.
[Guo 2001] Guo, Z.; Xian, M.; Zhang, W.; McGill, A.; Wang, P.G. N-nitrosoanilines: a new class of caspase-3 inhibitors (2001), Bioorg. Med. Chem., 9, 99-106.
[Gottlob 1998] Gottlob, K.; Fulco, M.; Levrero, M.; Graessmann, A. The hepatitis B virus HBx protein inhibits caspase 3 activity (1998), J. Biol. Chem., 273, 33347-33353.
[Han 2002] Han, B.H.; Xu, D.; Choi, J.; Han, Y.; Xanthoudakis, S.; Roy, S.; Tam, J.; Vaillancourt, J.; Colucci, J.; Siman, R.; Giroux, A.; Robertson, G.S.; Zamboni, R.; Nicholson, D.W.; Holtzman, D.M. Selective, reversible caspase-3 inhibitor is neuroprotective and reveals distinct pathways of cell death after neonatal hypoxic-ischemic brain injury (2002), J. Biol. Chem., 277, 30128-30136.
[Krebs 2000] Krebs, J.F.; Srinivasan, A.; Wong, A.M.; Tomaselli, K.J.; Fritz, L.C.; Wu, J.C. Heavy membrane-associated caspase 3: identification, isolation, and characterization (2000), Biochemistry, 39, 16056-16063.
[Rheaume 1997] Rheaume, E.; Cohen, L.Y.; Uhlmann, F.; Lazure, C.; Alam, A.; Hurwitz, J.; Sekaly, R.P.; Denis, F. The large subunit of replication factor C is a substrate for caspase-3 in vitro and is cleaved by a caspase-3-like protease during Fas-mediated apoptosis (1997), EMBO J., 16, 6346-6354.
[Roy 1997] Roy, N.; Deveraux, Q.L.; Takahashi, R.; Salvesen, G.S.; Reed, J.C. The c-IAP-1 and c-IAP-2 proteins are direct inhibitors of specific caspases (1997), EMBO J., 16, 6914-6925.
[Essmann 2000] Essmann, F.; Wieder, T.; Otto, A.; Muller, E.C.; Dorken, B.; Daniel, P.T. GDP dissociation inhibitor D4-GDI (Rho-GDI 2), but not the homologous rho-GDI 1, is cleaved by caspase-3 during drug-induced apoptosis (2000), Biochem. J., 346, 777-783.
[Perry 1997] Perry, D.K.; Smyth, M.J.; Stennicke, H.R.; Salvesen, G.S.; Duriez, P.; Poirier, G.G.; Hannun, Y.A. Zinc is a potent inhibitor of the apoptotic protease, caspase-3. A novel target for zinc in the inhibition of apoptosis (1997), J. Biol. Chem., 272, 18530-18533.
[Deveraux 1998] Deveraux, Q.L.; Roy, N.; Stennicke, H.R.; Van Arsdale, T.; Zhou, Q.; Srinivasula, S.M.; Alnemri, E.S.; Salvesen, G.S.; Reed, J.C. IAPs block apoptotic events induced by caspase-8 and cytochrome c by direct inhibition of distinct caspases (1998), EMBO J., 17, 2215-2223.
[Johnson 2000] Johnson, A.L.; Bridgeham, J.T. Caspase-3 and -6 expression and enzyme activity in hen granulosa cell (2000), Biol. Reprod., 62, 589-598.
[Mittl 1997] Mittl, P.R.E.; di Marco, S.; Krebs, J.F.; et al. Structure of recombinant human CPP32 in complex with the tetrapeptide acetyl-Asp-Val-Ala-Asp fluoromethyl ketone (1997), J. Biol. Chem., 272, 6539-6547.
[Margolin 1997] Margolin, N.; Raybuck, S.A.; Wilson, K.P.; Chen, W.; Fox, T.; Gu, Y.; Livingston, D.J. Substrate and inhibitor specificity of interleukin-1beta-converting enzyme and related caspases (1997), J. Biol. Chem., 272, 7223-7228.
[Pirhonen 2001] Pirhonen, J.; Sareneva, T.; Julkunen, I.; Matikainen, S. Virus infection induces proteolytic processing of IL-18 in human macrophages via caspase-1 and caspase-3 activation (2001), Eur. J. Immunol., 31, 726-733.
[Bae 2001] Bae, S.S.; Choi, J.H.; Oh, Y.S.; Perry, D.K.; Ryu, S.H.; Suh, P.G. Proteolytic cleavage of epidermal growth factor receptor by caspases (2001), FEBS Lett., 491, 16-20.
[Kisselev 2003] Kisselev, A.F.; Garcia-Calvo, M.; Overkleeft, H.S.; Peterson, E.; Pennington, M.W.; Ploegh, H.L.; Thornberry, N.A.; Goldberg, A.L. the caspase-like sites of proteasomes, their substrate specificity, new inhibitors and substrates, and allosteric interactions with the trypsin-like sites (2003), J. Biol. Chem., 278, 35869-35877.
[Tawa 2006] Tawa, P.; Giroux, A.; Grimm, E.; Han, Y.; Nicholson, D.W.; Xanthoudakis, S. Correlating the fractional inhibition of caspase-3 in NT2 cells with apoptotic markers using an active-caspase-3 enzyme-linked immunosorbent assay (2006), Anal. Biochem., 350, 32-40.
[Kravchenko 2005] Kravchenko, D.V.; Kysil, V.M.; Tkachenko, S.E.; Maliarchouk, S.; Okun, I.M.; Ivachtchenko, A.V. Pyrrolo[3,4-c]quinoline-1,3-diones as potent caspase-3 inhibitors. Synthesis and SAR of 2-substituted 4-methyl-8-(morpholine-4-sulfonyl)-pyrrolo[3,4-c]quinoline-1,3-diones (2005), Eur. J. Med. Chem., 40, 1377-1383.
[Sliskovic 2006] Sliskovic, I.; Mutus, B. Reversible inhibition of caspase-3 activity by iron(III): potential role in physiological control of apoptosis (2006), FEBS Lett., 580, 2233-2237.
[Okun 2006] Okun, I.; Malarchuk, S.; Dubrovskaya, E.; Khvat, A.; Tkachenko, S.; Kysil, V.; Ilyin, A.; Kravchenko, D.; Prossnitz, E.R.; Sklar, L.; Ivachtchenko, A. Screening for caspase-3 inhibitors: a new class of potent small-molecule inhibitors of caspase-3 (2006), J. Biomol. Screen., 11, 277-285.
[Chen 2006] Chen, Y.H.; Zhang, Y.H.; Zhang, H.J.; Liu, D.Z.; Gu, M.; Li, J.Y.; Wu, F.; Zhu, X.Z.; Li, J.; Nan, F.J. Design, synthesis, and biological evaluation of isoquinoline-1,3,4-trione derivatives as potent caspase-3 inhibitors (2006), J. Med. Chem., 49, 1613-1623.
[Ganesan 2006a] Ganesan, R.; Mittl, P.R.; Jelakovic, S.; Gruetter, M.G. Extended substrate recognition in caspase-3 revealed by high resolution X-ray structure analysis (2006), J. Mol. Biol., 359, 1378-1388.
[Fang 2006] Fang, B.; Boross, P.I.; Tozser, J.; Weber, I.T. Structural and kinetic analysis of caspase-3 reveals role for S5 binding site in substrate recognition (2006), J. Mol. Biol., 360, 654-666.
[Goode 2005] Goode, D.R.; Sharma, A.K.; Hergenrother, P.J. Using peptidic inhibitors to systematically probe the S1 site of caspase-3 and caspase-7 (2005), Org. Lett., 7, 3529-3532.
[Valencia 2007] Valencia, C.A.; Bailey, C.; Liu, R. Novel zebrafish caspase-3 substrates (2007), Biochem. Biophys. Res. Commun., 361, 311-316.
[Huang 2008a] Huang, Z.; Pinto, J.T.; Deng, H.; Richie, J.P. Inhibition of caspase-3 activity and activation by protein glutathionylation (2008), Biochem. Pharmacol., 75, 2234-2244.
[Ganesan 2006b] Ganesan, R.; Jelakovic, S.; Campbell, A.J.; Li, Z.Z.; Asgian, J.L.; Powers, J.C.; Gruetter, M.G. Exploring the S4 and S1 prime subsite specificities in caspase-3 with aza-peptide epoxide inhibitors (2006), Biochemistry, 45, 9059-9067.
[Aulabaugh 2007] Aulabaugh, A.; Kapoor, B.; Huang, X.; Dollings, P.; Hum, W.T.; Banker, A.; Wood, A.; Ellestad, G. Biochemical and biophysical characterization of inhibitor binding to caspase-3 reveals induced asymmetry (2007), Biochemistry, 46, 9462-9471.
[Schweigreiter 2007] Schweigreiter, R.; Stasyk, T.; Contarini, I.; Frauscher, S.; Oertle, T.; Klimaschewski, L.; Huber, L.A.; Bandtlow, C.E. Phosphorylation-regulated cleavage of the reticulon protein Nogo-B by caspase-7 at a noncanonical recognition site (2007), Proteomics, 7, 4457-4467.
[Valanne 2008] Valanne, A.; Malmi, P.; Appelblom, H.; Niemelae, P.; Soukka, T. A dual-step fluorescence resonance energy transfer-based quenching assay for screening of caspase-3 inhibitors (2008), Anal. Biochem., 375, 71-81.
[Nomura 2008] Nomura, M.; Takahashi, T.; Uesugi, A.; Tanaka, R.; Kobayashi, S. Inotodiol, a lanostane triterpenoid, from Inonotus obliquus inhibits cell proliferation through caspase-3-dependent apoptosis (2008), Anticancer Res., 28, 2691-2696.
[Fang 2009] Fang, B.; Fu, G.; Agniswamy, J.; Harrison, R.W.; Weber, I.T. Caspase-3 binds diverse P4 residues in peptides as revealed by crystallography and structural modeling (2009), Apoptosis, 14, 741-752.
[Dharmapatni 2009] Dharmapatni, A.A.; Smith, M.D.; Findlay, D.M.; Holding, C.A.; Evdokiou, A.; Ahern, M.J.; Weedon, H.; Chen, P.; Screaton, G.; Xu, X.N.; Haynes, D.R. Elevated expression of caspase-3 inhibitors, survivin and xIAP correlates with low levels of apoptosis in active rheumatoid synovium (2009), Arthritis Res. Ther., 11, R13.
[Colantonio 2008] Colantonio, P.; Leboffe, L.; Bolli, A.; Marino, M.; Ascenzi, P.; Luisi, G. Human caspase-3 inhibition by Z-tLeu-Asp-H: tLeu(P2) counterbalances Asp(P4) and Glu(P3) specific inhibitor truncation (2008), Biochem. Biophys. Res. Commun., 377, 757-762.
[Podichetty 2009] Podichetty, A.K.; Faust, A.; Kopka, K.; Wagner, S.; Schober, O.; Schaefers, M.; Haufe, G. Fluorinated isatin derivatives. Part 1: synthesis of new N-substituted (S)-5-[1-(2-methoxymethylpyrrolidinyl)sulfonyl]isatins as potent caspase-3 and -7 inhibitors (2009), Bioorg. Med. Chem., 17, 2680-2688.
[Cao 2009] Cao, X.H.; Liao, Z.Y.; Wang, C.L.; Cai, P.; Yang, W.Y.; Lu, M.F.; Huang, G.W. Purification and antitumour activity of a lipopeptide biosurfactant produced by Bacillus natto TK-1 (2009), Biotechnol. Appl. Biochem., 52, 97-106.
[van Raam 2008] van Raam, B.J.; Drewniak, A.; Groenewold, V.; van den Berg, T.K.; Kuijpers, T.W. Granulocyte colony-stimulating factor delays neutrophil apoptosis by inhibition of calpains upstream of caspase-3 (2008), Blood, 112, 2046-2054.
[Azab 2009] Azab, S.S.; Salama, S.A.; Abdel-Naim, A.B.; Khalifa, A.E.; El-Demerdash, E.; Al-Hendy, A. 2-Methoxyestradiol and multidrug resistance: can 2-methoxyestradiol chemosensitize resistant breast cancer cells? (2009), Breast Cancer Res. Treat., 113, 9-19.
[Arisan 2009] Arisan, E.D.; Kutuk, O.; Tezil, T.; Bodur, C.; Telci, D.; Basaga, H. Small inhibitor of Bcl-2, HA14-1, selectively enhanced the apoptotic effect of cisplatin by modulating Bcl-2 family members in MDA-MB-231 breast cancer cells (2009), Breast Cancer Res. Treat., 119, 271-281.
[Danielisova 2009] Danielisova, V.; Gottlieb, M.; Nemethova, M.; Krav?ukova, P.; Domorakova, I.; Mechirova, E.; Burda, J. Bradykinin postconditioning protects pyramidal CA1 neurons against delayed neuronal death in rat hippocampus (2009), Cell. Mol. Neurobiol., 29, 871-878.
[Jeong 2009] Jeong, I.G.; Kim, S.H.; Jeon, H.G.; Kim, B.H.; Moon, K.C.; Lee, S.E.; Lee, E. Prognostic value of apoptosis-related markers in urothelial cancer of the upper urinary tract (2009), Hum. Pathol., 40, 668-677.
[Jin 2009] Jin, D.; Ojcius, D.M.; Sun, D.; Dong, H.; Luo, Y.; Mao, Y.; Yan, J. Leptospira interrogans induces apoptosis in macrophages via caspase-8- and caspase-3-dependent pathways (2009), Infect. Immun., 77, 799-809.
[Huang 2008b] Huang, H.S.; Lee, E.Y. Protein phosphatase-1 inhibitor-3 is an in vivo target of caspase-3 and participates in the apoptotic response (2008), J. Biol. Chem., 283, 18135-18146.
[Butkinaree 2008] Butkinaree, C.; Cheung, W.D.; Park, S.; Park, K.; Barber, M.; Hart, G.W. Characterization of beta-N-acetylglucosaminidase cleavage by caspase-3 during apoptosis (2008), J. Biol. Chem., 283, 23557-23566.
[Frydrych 2008] Frydrych, I.; Mlejnek, P. Serine protease inhibitors N-alpha-tosyl-L-lysinyl-chloromethylketone (TLCK) and N-tosyl-L-phenylalaninyl-chloromethylketone (TPCK) do not inhibit caspase-3 and caspase-7 processing in cells exposed to pro-apoptotic inducing stimuli (2008), J. Cell. Biochem., 105, 1501-1506.
[Delloye-Bourgeois 2009] Delloye-Bourgeois, C.; Brambilla, E.; Coissieux, M.M.; Guenebeaud, C.; Pedeux, R.; Firlej, V.; Cabon, F.; Brambilla, C.; Mehlen, P.; Bernet, A. Interference with netrin-1 and tumor cell death in non-small cell lung cancer (2009), J. Natl. Cancer Inst., 101, 237-247.
[Shimmyo 2008] Shimmyo, Y.; Kihara, T.; Akaike, A.; Niidome, T.; Sugimoto, H. Three distinct neuroprotective functions of myricetin against glutamate-induced neuronal cell death: involvement of direct inhibition of caspase-3 (2008), J. Neurosci. Res., 86, 1836-1845.
[Gupta 2009] Gupta, S.; Agrawal, S.; Gollapudi, S. Differential effect of human herpesvirus 6A on cell division and apoptosis among naive and central and effector memory CD4+ and CD8+ T-cell subsets (2009), J. Virol., 83, 5442-5450.
[Stegh 2008] Stegh, A.H.; Kesari, S.; Mahoney, J.E.; Jenq, H.T.; Forloney, K.L.; Protopopov, A.; Louis, D.N.; Chin, L.; DePinho, R.A. Bcl2L12-mediated inhibition of effector caspase-3 and caspase-7 via distinct mechanisms in glioblastoma (2008), Proc. Natl. Acad. Sci. USA, 105, 10703-10708.
[Teschendorf 2008] Teschendorf, P.; Vogel, P.; Wippel, A.; Krumnikl, J.J.; Spoehr, F.; Boettiger, B.W.; Popp, E. The effect of intracerebroventricular application of the caspase-3 inhibitor zDEVD-FMK on neurological outcome and neuronal cell death after global cerebral ischaemia due to cardiac arrest in rats (2008), Resuscitation, 78, 85-91.
[Dia 2010] Dia, V.P.; Mejia, E.G. Lunasin promotes apoptosis in human colon cancer cells by mitochondrial pathway activation and induction of nuclear clusterin expression (2010), Cancer Lett., 295, 44-53.
[Bagchi 2010] Bagchi, P.; Dutta, D.; Chattopadhyay, S.; Mukherjee, A.; Halder, U.C.; Sarkar, S.; Kobayashi, N.; Komoto, S.; Taniguchi, K.; Chawla-Sarkar, M. Rotavirus nonstructural protein 1 suppresses virus-induced cellular apoptosis to acilitate viral growth by activating the cell survival pathways during early stages of infection (2010), J. Virol., 84, 6834-6845.
[Botia 2010] Botia, B.; Jolivel, V.; Burel, D.; Le Joncour, V.; Roy, V.; Naassila, M.; Benard, M.; Fournier, A.; Vaudry, H.; Vaudry, D. Neuroprotective Effects of PACAP Against Ethanol-Induced Toxicity in the Developing Rat Cerebellum (2010), Neurotox. Res., 19, 423-434.
[Wang 2010a] Wang, Z.; Watt, W.; Brooks, N.A.; Harris, M.S.; Urban, J.; Boatman, D.; McMillan, M.; Kahn, M.; Heinrikson, R.L.; Finzel, B.C.; Wittwer, A.J.; Blinn, J.; Kamtekar, S.; Tomasselli, A.G. Kinetic and structural characterization of caspase-3 and caspase-8 inhibition by a novel class of irreversible inhibitors (2010), Biochim. Biophys. Acta, 1804, 1817-1831.
[Wang 2010b] Wang, X.H.; Zhang, L.; Mitch, W.E.; LeDoux, J.M.; Hu, J.; Du, J. Caspase-3 cleaves specific 19 S proteasome subunits in skeletal muscle stimulating proteasome activity (2010), J. Biol. Chem., 285, 21249-21257.
[Kuboki 2015] Kuboki, M.; Ito, A.; Simizu, S.; Umezawa, K. Activation of apoptosis by caspase-3-dependent specific RelB cleavage in anticancer agent-treated cancer cells: involvement of positive feedback mechanism (2015), Biochem. Biophys. Res. Commun., 456, 810-814.
[Liu 2013] Liu, D.; Tian, Z.; Yan, Z.; Wu, L.; Ma, Y.; Wang, Q.; Liu, W.; Zhou, H.; Yang, C. Design, synthesis and evaluation of 1,2-benzisothiazol-3-one derivatives as potent caspase-3 inhibitors (2013), Bioorg. Med. Chem., 21, 2960-2967.
[Wu 2014] Wu, L.; Lu, M.; Yan, Z.; Tang, X.; Sun, B.; Liu, W.; Zhou, H.; Yang, C. 1,2-benzisothiazol-3-one derivatives as a novel class of small-molecule caspase-3 inhibitors (2014), Bioorg. Med. Chem., 22, 2416-2426.
[Li 2014] Li, Z.; Pan, Y.; Zhong, W.; Zhu, Y.; Zhao, Y.; Li, L.; Liu, W.; Zhou, H.; Yang, C. Synthesis and evaluation of N-acyl-substituted 1,2-benzisothiazol-3-one derivatives as caspase-3 inhibitors (2014), Bioorg. Med. Chem., 22, 6735-6745.
[Vickers 2013] Vickers, C.J.; Gonzalez-Paez, G.E.; Wolan, D.W. Selective detection and inhibition of active caspase-3 in cells with optimized peptides (2013), J. Am. Chem. Soc., 135, 12869-12876.
[Yun 2014] Yun, N.; Lee, Y.M.; Kim, C.; Shibayama, H.; Tanimura, A.; Hamanaka, Y.; Kanakura, Y.; Park, I.S.; Jo, A.; Shin, J.H.; Ju, C.; Kim, W.K.; Oh, Y.J. Anamorsin, a novel caspase-3 substrate in neurodegeneration (2014), J. Biol. Chem., 289, 22183-22195.
[Samiulla 2012] Samiulla, D.S.; Naidu, A.; Rao, G.V.; Ramachandra, M. Discovery of indole tetrafluorophenoxymethylketone-based potent novel small molecule inhibitors of caspase-3 (2012), Org. Med. Chem. Lett., 2, 27.
[Lin 2017] Lin, B.; Zhu, M.; Wang, W.; Li, W.; Dong, X.; Chen, Y.; Lu, Y.; Guo, J.; Li, M. Structural basis for alpha fetoprotein-mediated inhibition of caspase-3 activity in hepatocellular carcinoma cells (2017), Int. J. Cancer, 141, 1413-1421 .
[Tavari 2016] Tavari, M.; Malan, S.; Joubert, J. Design, synthesis, biological evaluation and docking studies of sulfonyl isatin derivatives as monoamine oxidase and caspase-3 inhibitors (2016), MedChemComm, 7, 1628-1639 .
[Van Kersavond 2019] Van Kersavond, T.; Konopatzki, R.; Chakrabarty, S.; Blank-Landeshammer, B.; Sickmann, A.; Verhelst, S.H.L. Short peptides with uncleavable peptide bond mimetics as photoactivatable caspase-3 inhibitors (2019), Molecules, 24, E206 .